A KEGG ortholog group

Reactions catalysed:
10-Formyltetrahydrofolate + GDP-4-amino-4,6-dideoxy-alpha-D-mannose <=> Tetrahydrofolate + GDP-N-formyl-alpha-D-perosamine (R12790)

Pathways:
O-Antigen nucleotide sugar biosynthesis (map00541)
Metabolic pathways (map01100)
Biosynthesis of nucleotide sugars (map01250)

Modules:
GDP-D-Rha4NFormyl biosynthesis, GDP-Man => GDP-D-Rha4N => GDP-D-Rha4NFormyl (M01034)

Functional classification:
Enzymes > 2. Transferases > 2.1  Transferring one-carbon groups > 2.1.2  Hydroxymethyl-, formyl- and related transferases > 2.1.2.14  this ortholog

The ortholog described above: GDP-perosamine N-formyltransferase
KEGG ortholog K00607
Symbol: wbkC
EC: 2.1.2.14

Cross-references:
COG: COG0223

References:
Godfroid F et al. Genetic organisation of the lipopolysaccharide O-antigen biosynthesis region of brucella melitensis 16M (wbk). Res Microbiol 151:655-68 (2000) PMID:11081580
